Proteasomal Pup-dependent pathway in Jonesia denitrificans (strain ATCC 14870 / DSM 20603 / BCRC 15368 / CIP 55.134 / JCM 11481 / NBRC 15587 / NCTC 10816 / Prevot 55134) (Listeria denitrificans)

Class: Protein degradation

Member: Proteasome-associated ATPase, gene arc (Jden_1201), UniProt C7R400
  Function: ATPase which is responsible for recognizing, binding, unfolding and translocation of pupylated proteins into the bacterial 20S proteasome core particle. May be essential for opening the gate of the 20S proteasome via an interaction with its C-terminus, thereby allowing substrate entry and access to the site of proteolysis. Thus, the C-termini of the proteasomal ATPase may function like a 'key in a lock' to induce gate opening and therefore regulate proteolysis.
  Evidence for the pathway: by sequence model
Member: Pup--protein ligase, gene pafA (Jden_1206), UniProt C7R405, EC 6.3.1.19
  ATP + [prokaryotic ubiquitin-like protein]-L-glutamate + [protein]-L-lysine = ADP + phosphate + N(6)-([prokaryotic ubiquitin-like protein]-gamma-L-glutamyl)-[protein]-L-lysine.
  Evidence for the pathway: by sequence model
Member: Proteasome subunit alpha, gene prcA (Jden_1205), UniProt C7R404
  Regulation: The formation of the proteasomal ATPase ARC-20S proteasome complex, likely via the docking of the C-termini of ARC into the intersubunit pockets in the alpha-rings, may trigger opening of the gate for substrate entry. Interconversion between the open-gate and close-gate conformations leads to a dynamic regulation of the 20S proteasome proteolysis activity.
  Location: Cytoplasm
  Function: Component of the proteasome core, a large protease complex with broad specificity involved in protein degradation.
  Evidence for the pathway: by sequence model
Member: Proteasome subunit beta, gene prcB (Jden_1204), UniProt C7R403, EC 3.4.25.1
  Cleavage of peptide bonds with very broad specificity.
  Regulation: The formation of the proteasomal ATPase ARC-20S proteasome complex, likely via the docking of the C-termini of ARC into the intersubunit pockets in the alpha-rings, may trigger opening of the gate for substrate entry. Interconversion between the open-gate and close-gate conformations leads to a dynamic regulation of the 20S proteasome proteolysis activity.
  Location: Cytoplasm
  Function: Component of the proteasome core, a large protease complex with broad specificity involved in protein degradation.
  Evidence for the pathway: by sequence model
